PROX1: pathway-derived functional interactions
Reactome functional interaction network. Organism: Homo sapiens.

- PROX1 is acted on by [expression control] ZNF263.